RN7SL189P (Homo sapiens): relations recorded in Comparative Toxicogenomics Database

RN7SL189P is affected by testosterone [PMID 33359661].